MNXR196635: dye decolorizing peroxidase

Reaction: 3-[(4-amino-6-chloro-1,3,5-triazin-2-yl)amino]benzenesulfonate (MNXM1101915) + phthalate (MNXM1245) + 2,2'-disulfonyl azobenzene (MNXM1369171) + 2 H(+) (MNXM1) + 2 H2O (WATER) = Reactive Blue 5 (MNXM732530) + 2 H2O2 (MNXM732620)
Mass and charge balanced.
EC numbers: 1.11.1.19 (dye decolorizing peroxidase)

The same reaction in each source database:
- Rhea 28086: Reactive Blue 5 + 2 H2O2 = 2,2'-disulfonyl azobenzene + 3-[(4-amino-6-chloro-1,3,5-triazin-2-yl)amino]benzenesulfonate + phthalate + 2 H2O + 2 H(+)
